Regulon: T-box(Ile) regulon
Species: Clostridium botulinum A str. ATCC 3502
Database: RegPrecise 3
Biological process: Amino acid metabolism
Effector: Ile-tRNA
Regulator family: RF00230
Regulog: T-box(Ile) - Clostridiaceae
Regulator type: RNA regulatory element
Size: 1 genes in 1 operons
Method: comparative genomics reconstruction; positions are relative to the first gene's start codon

Regulated operons:
Operon ileS
  Element: TAAAAGCGGTGAACA... at -295 (score 91.1)
  ileS (CBO0099): Isoleucyl-tRNA synthetase (EC 6.1.1.5)
